Organism: Ehrlichia ruminantium (strain Welgevonden)

Member: Glycerol-3-phosphate dehydrogenase [NAD(P)+], gene gpsA (Erum6600), UniProt Q5HAM0, EC 1.1.1.94
  dihydroxyacetone phosphate + NADH + H(+) => sn-glycerol 3-phosphate + NAD(+) [RHEA:11092]
  dihydroxyacetone phosphate + NADPH + H(+) => sn-glycerol 3-phosphate + NADP(+) [RHEA:11096]
  Location: Cytoplasm
  Evidence for the pathway: by sequence model

Pathway: glycerophospholipid metabolism (membrane lipid metabolism) in Ehrlichia ruminantium (strain Welgevonden).
